Organism: Oceanicola granulosus HTCC2516
Source: RegPrecise 3
Regulator type: Transcription factor
Regulation mode: activator (repressor)
Size: 1 genes in 1 operons
Method: comparative genomics reconstruction; positions are relative to the first gene's start codon

Regulated operons:
- uspA. Site: GCCTTGATCTGGATCAAGGT at -74 (score 5.9). Genes: uspA (OG2516_17525): Predicted universal stress protein UspA.

Regulon: FnrN regulon
Biological process: Oxidative stress response; Nitrogen fixation
Effector: Oxygen
Regulator family: CRP
Regulator locus tag: OG2516_17530
Regulog: FnrN - Rhodobacterales
